(3S)-hydroxydecanedioyl-CoA + NAD(+) = 3-oxodecanedioyl-CoA + NADH + H(+)
Rhea reaction RHEA:39095

Left side:
- (3S)-hydroxydecanedioyl-CoA [(S)-3-hydroxydecanedioyl-CoA(5−)]: CHEBI:76348; formula C31H47N7O20P3S, charge -5; SMILES CC(C)(COP(=O)([O-])OP(=O)([O-])OC[C@H]1O[C@@H](n2cnc3c(N)ncnc32)[C@H](O)[C@@H]1OP(=O)([O-])[O-])[C@@H](O)C(=O)NCCC(=O)NCCSC(=O)C[C@@H](O)CCCCCCC(=O)[O-]
- NAD(+) [NAD(1−)]: CHEBI:57540; formula C21H26N7O14P2, charge -1; SMILES NC(=O)c1ccc[n+]([C@@H]2O[C@H](COP(=O)([O-])OP(=O)([O-])OC[C@H]3O[C@@H](n4cnc5c(N)ncnc54)[C@H](O)[C@@H]3O)[C@@H](O)[C@H]2O)c1
Right side:
- 3-oxodecanedioyl-CoA [3-oxodecanedioyl-CoA(5−)]: CHEBI:76349; formula C31H45N7O20P3S, charge -5; SMILES CC(C)(COP(=O)([O-])OP(=O)([O-])OC[C@H]1O[C@@H](n2cnc3c(N)ncnc32)[C@H](O)[C@@H]1OP(=O)([O-])[O-])[C@@H](O)C(=O)NCCC(=O)NCCSC(=O)CC(=O)CCCCCCC(=O)[O-]
- NADH [NADH(2−)]: CHEBI:57945; formula C21H27N7O14P2, charge -2; SMILES NC(=O)C1=CN([C@@H]2O[C@H](COP(=O)([O-])OP(=O)([O-])OC[C@H]3O[C@@H](n4cnc5c(N)ncnc54)[C@H](O)[C@@H]3O)[C@@H](O)[C@H]2O)C=CC1
- H(+) [hydron]: CHEBI:15378; formula H, charge 1; SMILES [H+]
Reaction SMILES (left to right): CC(C)(COP(=O)([O-])OP(=O)([O-])OC[C@H]1O[C@@H](N2C=NC3=C2N=CN=C3N)[C@H](O)[C@@H]1OP(=O)([O-])[O-])[C@@H](O)C(=O)NCCC(=O)NCCSC(=O)C[C@@H](O)CCCCCCC(=O)[O-].NC(=O)C1=CC=C[N+]([C@@H]2O[C@H](COP(=O)([O-])OP(=O)([O-])OC[C@H]3O[C@@H](N4C=NC5=C4N=CN=C5N)[C@H](O)[C@@H]3O)[C@@H](O)[C@H]2O)=C1>>CC(C)(COP(=O)([O-])OP(=O)([O-])OC[C@H]1O[C@@H](N2C=NC3=C2N=CN=C3N)[C@H](O)[C@@H]1OP(=O)([O-])[O-])[C@@H](O)C(=O)NCCC(=O)NCCSC(=O)CC(=O)CCCCCCC(=O)[O-].NC(=O)C1=CN([C@@H]2O[C@H](COP(=O)([O-])OP(=O)([O-])OC[C@H]3O[C@@H](N4C=NC5=C4N=CN=C5N)[C@H](O)[C@@H]3O)[C@@H](O)[C@H]2O)C=CC1.[H+]
Status: approved, chemically balanced.

Enzymes curated in Swiss-Prot (1 proteins, 1 organisms):
- Mus musculus (Mouse): Ehhadh, Peroxisomal bifunctional enzyme (Q9DBM2; physiological direction left-to-right; experimental; PMID:24075987)

Literature: PMID:24075987
